UDP-N-acetyl-D-glucosamine:phosphatidylinositol N-acetyl-D-glucosaminyltransferase
KEGG reaction R02654

## Equation
UDP-N-acetyl-alpha-D-glucosamine + 1-Phosphatidyl-D-myo-inositol <=> UDP + N-Acetyl-D-glucosaminylphosphatidylinositol

## Compounds
- UDP (C00015, C9H14N2O12P2)
- UDP-N-acetyl-alpha-D-glucosamine (C00043, C17H27N3O17P2)
- 1-Phosphatidyl-D-myo-inositol (C01194, C11H17O13PR2)
- N-Acetyl-D-glucosaminylphosphatidylinositol (C01288, C19H30NO18PR2)

## Substrate-product pairs
- UDP / UDP-N-acetyl-alpha-D-glucosamine (RC00005)
- 1-Phosphatidyl-D-myo-inositol / N-Acetyl-D-glucosaminylphosphatidylinositol (RC00049)

## Enzymes
- phosphatidylinositol N-acetylglucosaminyltransferase (EC 2.4.1.198)

## Comment
- Same as: R05916

## Cross-references
- RHEA: 14792
